iECDH10B_1368: Transport Outer Membrane Porin
Organism: Escherichia coli str. K-12 substr. DH10B
18 reactions and 4 genes.

- Deoxyribose [extracellular space] <=> Deoxyribose [periplasm]. Deoxyribose transport via diffusion extracellular to periplasm, encoded by phoE [ECDH10B_0223] or ompN [ECDH10B_1500] or ompC [ECDH10B_2372].
- Isocitrate [extracellular space] <=> Isocitrate [periplasm]. Citrate transport via diffusion extracellular to periplasm, encoded by phoE [ECDH10B_0223] or ompN [ECDH10B_1500] or ompC [ECDH10B_2372].
- L Cystine [extracellular space] <=> L Cystine [periplasm]. L cystine transport via diffusion extracellular to periplasm, encoded by phoE [ECDH10B_0223] or ompN [ECDH10B_1500] or ompC [ECDH10B_2372].
- 3-Phospho-D-glycerate [extracellular space] <=> 3-Phospho-D-glycerate [periplasm]. 3 Phospho D glycerate transport via diffusion extracellular to periplasm, encoded by phoE [ECDH10B_0223] or ompN [ECDH10B_1500] or ompC [ECDH10B_2372].
- Oxaloacetate [extracellular space] <=> Oxaloacetate [periplasm]. Oxaloacetate transport via diffusion extracellular to periplasm (EC 5.3.2.2), encoded by ompN [ECDH10B_1500] or phoE [ECDH10B_0223] or ompC [ECDH10B_2372].
- Tetrathionate [extracellular space] <=> Tetrathionate [periplasm]. Tetrathionate transport via diffusion extracellular to periplasm, encoded by phoE [ECDH10B_0223] or ompN [ECDH10B_1500] or ompC [ECDH10B_2372].
- Salmochelin-SX [extracellular space] <=> Salmochelin-SX [periplasm]. Salmochelin SX via diffusion extracellular to periplasm, encoded by phoE [ECDH10B_0223] or ompN [ECDH10B_1500] or ompC [ECDH10B_2372].
- D-Tagatose [extracellular space] <=> D-Tagatose [periplasm]. D Tagatose transport via diffusion extracellular to periplasm, encoded by phoE [ECDH10B_0223] or ompN [ECDH10B_1500] or ompC [ECDH10B_2372].
- Cis-Aconitate [extracellular space] <=> Cis-Aconitate [periplasm]. Cisaconitat transport via diffusion extracellular to periplasm, encoded by phoE [ECDH10B_0223] or ompN [ECDH10B_1500] or ompC [ECDH10B_2372].
- Aminoimidazole-riboside [extracellular space] <=> Aminoimidazole-riboside [periplasm]. Aminoimidazole riboside transport via diffusion extracellular to periplasm, encoded by phoE [ECDH10B_0223] or ompN [ECDH10B_1500] or ompC [ECDH10B_2372].
- 2-Aminoethylphosphonate [extracellular space] <=> 2-Aminoethylphosphonate [periplasm]. AEP transport via diffusion extracellular to periplasm, encoded by phoE [ECDH10B_0223] or ompN [ECDH10B_1500] or ompC [ECDH10B_2372].
- D Galactosamine [extracellular space] <=> D Galactosamine [periplasm]. D Galactosamine transport transport via diffusion extracellular to periplasm, encoded by phoE [ECDH10B_0223] or ompF [ECDH10B_0999] or ompN [ECDH10B_1500] or ompC [ECDH10B_2372].
- D-Glycerate 2-phosphate [extracellular space] <=> D-Glycerate 2-phosphate [periplasm]. D Glycerate 2 phosphate transport via diffusion extracellular to periplasm, encoded by phoE [ECDH10B_0223] or ompN [ECDH10B_1500] or ompC [ECDH10B_2372].
- Formamide [extracellular space] <=> Formamide [periplasm]. Formamide transport via diffusion extracellular to periplasm, encoded by phoE [ECDH10B_0223] or ompN [ECDH10B_1500] or ompC [ECDH10B_2372].
- Salicin [extracellular space] <=> Salicin [periplasm]. Salicin transport transport via diffusion extracellular to periplasm, encoded by phoE [ECDH10B_0223] or ompF [ECDH10B_0999] or ompN [ECDH10B_1500] or ompC [ECDH10B_2372].
- Raffinose [extracellular space] <=> Raffinose [periplasm]. Raffinose transport transport via diffusion extracellular to periplasm, encoded by phoE [ECDH10B_0223] or ompF [ECDH10B_0999] or ompN [ECDH10B_1500] or ompC [ECDH10B_2372].
- Cellobiose [extracellular space] <=> Cellobiose [periplasm]. Cellobiose transport transport via diffusion extracellular to periplasm, encoded by phoE [ECDH10B_0223] or ompF [ECDH10B_0999] or ompN [ECDH10B_1500] or ompC [ECDH10B_2372].
- 3 Hydroxyphenylacetic acid [extracellular space] <=> 3 Hydroxyphenylacetic acid [periplasm]. 3 hydroxyphenylacetic acid transport via diffusion extracellular to periplasm, encoded by phoE [ECDH10B_0223] or ompF [ECDH10B_0999] or ompN [ECDH10B_1500] or ompC [ECDH10B_2372].